Relations of Homo sapiens CWF19L2 in Comparative Toxicogenomics Database, through Pathway Commons

CWF19L2 is affected by FR900359 [PMID 37730182]; Lactic Acid [PMID 30851411]; N(alpha)-methyl-L-tryptophan [PMID 31054353]; Resveratrol [PMID 23557933]; aristolochic acid A [PMID 33212167]; benzo[a]pyrene [PMID 27901495]; caffeine [PMID 35688186]; cyclosporin A [PMID 25562108]; deoxynivalenol [PMID 31863870]; dicrotophos [PMID 28302478]; hydrogen peroxide [PMID 18951874]; methyl methanesulfonate [PMID 23649840, 26011545]; ribonucleotide; temozolomide [PMID 31758290]; urethane [PMID 28818685]; valproic acid [PMID 23179753, 25192806, 25979313, 27188386, 28001369].